Glycan: Tn antigen
KEGG glycan G00023
Also called: CD175; (GalNAc)1 (Ser/Thr)1

Properties
Mass: 203.2 (Ser/Thr)
Composition: (GalNAc)1 (Ser/Thr)1

Reactions
UDP-N-acetyl-D-galactosamine + [Protein]-L-serine <=> UDP + Tn antigen (R05907, EC 2.4.1.41)
UDP-D-galactose + Tn antigen <=> UDP + Thomsen-Friedenreich antigen (R05908, EC 2.4.1.122)
UDP-N-acetyl-D-glucosamine + Tn antigen <=> UDP + G00028 (R05909, EC 2.4.1.147)
UDP-N-acetyl-D-glucosamine + Tn antigen <=> UDP + G00031 (R05910, EC 2.4.1.102, 2.4.1.148)
CMP-N-acetylneuraminate + Tn antigen <=> CMP + Sialyl-Tn antigen (R05911, EC 2.4.3.3)

Pathways
Mucin type O-glycan biosynthesis (map00512)
Metabolic pathways (map01100)

Modules
O-glycan biosynthesis, mucin type core (M00056)

Orthologs
polypeptide N-acetylgalactosaminyltransferase [EC:2.4.1.41] (K00710)
beta-1,3-galactosyl-O-glycosyl-glycoprotein beta-1,6-N-acetylglucosaminyltransferase [EC:2.4.1.102] (K00727)
glycoprotein-N-acetylgalactosamine 3-beta-galactosyltransferase [EC:2.4.1.122] (K00731)
alpha-N-acetylgalactosaminide alpha-2,6-sialyltransferase (sialyltransferase 7A) [EC:2.4.99.3] (K03479)

Classification
CD molecules > Carbohydrates
Cancer-associated carbohydrates [br08441.html]

Comment
Same as: C04387

Cross-references
CCSD:  6 7 2185 2186 2187 5034 30785 30918 31592 32839 32957 33178
33218 33468 33887 33913 34825 34838 34841 34951 34985 35031
35036 35106 35261 35803 35831 35944 35992 36237 36249 37727
37922 37939 37952 38122 38186 38187 38193 38194 38196 38197
38206 38208 38561 38638 38698 39379 41864 42380 42739 42792
43916 43918 43948 44243 44374 44492 44493 45638 45778 45890
46467 46557 46860 47328 47385 48045 48233 48245 48407 48408
48409 49041 49508 49665 50280 50465 50468
GlycomeDB: 476
JCGGDB: JCGG-STR025718
